Organism: Prochlorococcus marinus (strain MIT 9303)

Sub-pathway: L-arginine from L-ornithine and carbamoyl phosphate
Step 2 of 3: Argininosuccinate synthase, gene argG (P9303_30091), UniProt A2CE29, EC 6.3.4.5
  L-citrulline + L-aspartate + ATP = 2-(N(omega)-L-arginino)succinate + AMP + diphosphate + H(+) [RHEA:10932]
  Location: Cytoplasm
  Evidence for the pathway: by sequence model
Step 3 of 3: Argininosuccinate lyase, gene argH (P9303_00121), UniProt A2C5K9, EC 4.3.2.1
  2-(N(omega)-L-arginino)succinate = fumarate + L-arginine [RHEA:24020]
  Location: Cytoplasm
  Evidence for the pathway: by sequence model

Sub-pathway: N(2)-acetyl-L-ornithine from L-glutamate
Step 2 of 4: Acetylglutamate kinase, gene argB (P9303_07341), UniProt A2C7M5, EC 2.7.2.8
  N-acetyl-L-glutamate + ATP = N-acetyl-L-glutamyl 5-phosphate + ADP [RHEA:14629]
  Location: Cytoplasm
  Evidence for the pathway: by sequence model

Pathway: L-arginine biosynthesis (amino-acid biosynthesis) in Prochlorococcus marinus (strain MIT 9303).
